Organism: Homo sapiens
Source: TRRUST v2
Content: regulatory links found by sentence-based text mining and checked by hand

Activated targets (3):
- POU1F1 (POU class 1 homeobox 1): PMID 22535646
- PRL (prolactin): PMID 22535646
- TSHB (thyroid stimulating hormone subunit beta): PMID 22535646

Transcription factor: LHX2 (LIM homeobox 2)
